Relations of Homo sapiens ATP6V0E2 in Comparative Toxicogenomics Database, through Pathway Commons
Pathway Commons computed the links between genes from records about chemicals. Many just mean that two genes share a chemical or a treatment in the cited papers.

ATP6V0E2 has its expression controlled by NOG [PMID 27188386]; TGFB1 [PMID 30165855].
ATP6V0E2 is affected by 17beta-estradiol [PMID 30165855]; 2,3,7,8-tetrachlorodibenzodioxine [PMID 20106945, 21632981, 22298810, 24680724]; 3,3',4,4',5-pentachlorobiphenyl [PMID 19692669]; Arsenic [PMID 32525701]; Copper [PMID 20971185]; N(alpha)-methyl-L-tryptophan [PMID 31054353]; Resveratrol [PMID 23557933]; acrylamide [PMID 32763439]; aflatoxin B1 [PMID 20106945, 27153756]; azathioprine [PMID 22623647]; benzo[a]pyrene [PMID 20106945, 21632981, 27901495, 32234424]; bisphenol A [PMID 30903817, 31601247]; cisplatin [PMID 27392435]; copper(II) sulfate [PMID 19549813]; crocidolite asbestos [PMID 25351596]; cyclosporin A [PMID 20106945, 25562108, 27989131]; disodium selenite [PMID 18175754]; dorsomorphin [PMID 27188386]; doxorubicin [PMID 29803840]; gallic acid [PMID 34408198]; methylmercury chloride [PMID 28001369]; paracetamol [PMID 29067470]; perfluorononanoic acid [PMID 32588087]; rotenone [PMID 31648047]; silicon dioxide [PMID 25351596].
ATP6V0E2 is affected by sodium arsenite [PMID 28595984, 34032870]; urethane [PMID 28818685]; valproic acid [PMID 23179753, 24383497, 24935251, 25192806, 25979313, 26272509 and 3 more].